Category: Phosphoinositide phosphatases
Organism: Homo sapiens
Source: HGNC, mainclass

Members (32):
BPNT1, FIG4, IMPA1, IMPA2, INPP1, INPP4B, INPP5A, INPP5B, INPP5D, INPP5E, INPP5F, INPP5J, INPP5K, INPPL1, MINPP1, MTM1, MTMR1, MTMR14, MTMR2, MTMR3, MTMR4, MTMR6, MTMR7, MTMR8, OCRL, PIP4P1, PIP4P2, PTEN, PTPMT1, SACM1L, SYNJ1, SYNJ2